RHEA:52992: [eIF5A protein]-L-lysine + [deoxyhypusine synthase]-N-(4-aminobutylidene)-L-lysine = [deoxyhypusine synthase]-L-lysine + [eIF5A protein]-N-(4-aminobutylidene)-L-lysine

Participants:
- [eIF5A protein]-L-lysine: GENERIC:10143; reactive part L-lysine residue (CHEBI:29969)
- [deoxyhypusine synthase]-N-(4-aminobutylidene)-L-lysine: GENERIC:13423; reactive part N-(4-aminobutylidene)-L-lysine residue (CHEBI:136911)
- [deoxyhypusine synthase]-L-lysine: GENERIC:13422; reactive part L-lysine residue (CHEBI:29969)
- [eIF5A protein]-N-(4-aminobutylidene)-L-lysine: GENERIC:13424; reactive part N-(4-aminobutylidene)-L-lysine residue (CHEBI:136911)
Reaction SMILES (left to right): *N[C@@H](CCCC[NH3+])C(*)=O.*N[C@@H](CCCC[NH+]=CCCC[NH3+])C(*)=O>>*N[C@@H](CCCC[NH3+])C(*)=O.*N[C@@H](CCCC[NH+]=CCCC[NH3+])C(*)=O
Status: approved, chemically balanced.
Cross-references: MetaCyc RXN-13416; KEGG R07480
Comment: RHEA:52992 part of RHEA:33299

Literature: PMID:9285092, PMID:10734052, PMID:7673224, PMID:2108161, PMID:10542236, PMID:9188485, PMID:7592594, PMID:10028184, PMID:10611289
